# F-box protein 22
KEGG ortholog K10302
Symbol: FBXO22

Pathways
- Salmonella infection (map05132)

Functional classification
- KEGG Orthology (KO) > Brite Hierarchies > Protein families: genetic information processing > Ubiquitin system
- Ubiquitin system > Ubiquitin ligases (E3) > Multi subunit Ring-finger type E3 > SCF complex > Target recognizing subunit (F-box)

Genes in model organisms
- Homo sapiens (human): FBXO22
- Mus musculus (house mouse): Fbxo22
- Rattus norvegicus (rat): Fbxo22
- Danio rerio (zebrafish): fbxo22

References
- Spaich S et al. F-box and leucine-rich repeat protein 22 is a cardiac-enriched F-box protein that regulates sarcomeric protein turnover and is essential for maintenance of contractile function in vivo. Circ Res 111:1504-16 (2012) doi:10.1161/CIRCRESAHA.112.271007
